Left side:
- L-tyrosine [L-tyrosine zwitterion] (inside): CHEBI:58315; formula C9H11NO3, charge 0; SMILES [NH3+][C@@H](Cc1ccc(O)cc1)C(=O)[O-]
Right side:
- L-tyrosine [L-tyrosine zwitterion] (outside): CHEBI:58315; formula C9H11NO3, charge 0; SMILES [NH3+][C@@H](Cc1ccc(O)cc1)C(=O)[O-]
Reaction SMILES (left to right): [NH3+][C@@H](CC1=CC=C(O)C=C1)C(=O)[O-]>>[NH3+][C@@H](CC1=CC=C(O)C=C1)C(=O)[O-]
Status: approved, transport across a membrane, chemically balanced.

Enzymes curated in Swiss-Prot (17 proteins, 9 organisms):
- Homo sapiens (Human): SLC38A9, Neutral amino acid transporter 9 (Q8NBW4; experimental; PMID:29053970); SLC16A10, Monocarboxylate transporter 10 (Q8TF71; physiological direction left-to-right and right-to-left; experimental; PMID:11827462); SLCO5A1, Solute carrier organic anion transporter family member 5A1 (Q9H2Y9; experimental; PMID:42231149); SLCO3A1, Solute carrier organic anion transporter family member 3A1 (Q9UIG8; experimental; PMID:39206635)
- Mus musculus (Mouse): Slc16a10, Monocarboxylate transporter 10 (Q3U9N9; physiological direction left-to-right and right-to-left; experimental; PMID:16245314); Slc38a9, Neutral amino acid transporter 9 (Q8BGD6; by similarity); Slco3a1, Solute carrier organic anion transporter family member 3A1 (Q8R3L5; by similarity)
- Rattus norvegicus (Rat): Slc38a9, Neutral amino acid transporter 9 (Q3B8Q3; by similarity); Slc16a10, Monocarboxylate transporter 10 (Q91Y77; physiological direction left-to-right and right-to-left; experimental; PMID:11278508); Slco3a1, Solute carrier organic anion transporter family member 3A1 (Q99N02; by similarity)
- Toxoplasma gondii: ApiAT5-3, Aromatic and large neutral amino acid transporter 5-3 (A0A7J6K338; experimental; PMID:30742695)
- Bos taurus (Bovine): SLCO3A1, Solute carrier organic anion transporter family member 3A1 (Q8HYW2; by similarity)
- Danio rerio (Zebrafish) (Brachydanio rerio): slc16a10, Monocarboxylate transporter 10 (A1L1W9; physiological direction left-to-right and right-to-left; by similarity); slc38a9, Neutral amino acid transporter 9 (Q08BA4; by similarity)
- Escherichia coli (strain K12): yddG, Aromatic amino acid exporter YddG (P46136; curator inference; PMID:17784858)
- Xenopus laevis (African clawed frog): slc38a9, Neutral amino acid transporter 9 (Q6DFK0; by similarity)
- Xenopus tropicalis (Western clawed frog) (Silurana tropicalis): slc38a9, Neutral amino acid transporter 9 (Q5M7S0; by similarity)

Literature: PMID:29053970, PMID:30742695

These participants make up RHEA:68572: L-tyrosine(in) = L-tyrosine(out)
Cross-references: Reactome R-HSA-352158.3; Reactome R-HSA-352191.4; Reactome R-HSA-352232.6; MetaCyc RXN66-446
